platycodin D
Homo sapiens, Comparative Toxicogenomics Database, MeSH C108953

Platycodin D results in increased expression of protein:
- ATG3, ATG7, BECN1, MAP1LC3B (PMID 26078792)
- CDKN1A, CDKN1B, FOXO3 (PMID 25431082)
- FAS, FASLG (PMID 16631160)
- BAK1 (PMID 23236765)
- BAX (PMID 20412017)
- GDF15 (PMID 18804340)
- MAP1LC3A (PMID 25592318)

Platycodin D results in decreased expression of protein:
- CDC37, CDK6, IGF1R (PMID 28711525)
- CEBPA, PPARG (PMID 30599906)
- EGFR, ESR1 (PMID 23867902)
- BCL2 (PMID 20412017)
- BCL2L1 (PMID 23236765)
- BIRC5 (PMID 24641402)
- ERBB2 (PMID 27897231)
- MDM2 (PMID 25431082)
- MDM4 (PMID 27432230)

Platycodin D results in decreased phosphorylation of protein:
- AKT1, JAK2, KDR, PLCG1, PTK2, SRC (PMID 25250884)
- MAPK1, MAPK3 (PMID 26078792)
- CREB1 (PMID 21995379)
- EIF4EBP1 (PMID 27897231)
- MTOR (PMID 23867902)

Platycodin D results in increased activity of protein:
- BID, CASP9, MAPK1, MAPK3, MAPK8, MAPK9 (PMID 20412017)
- CASP3, CASP8, IKBKB (PMID 16631160)
- CASP4 (PMID 22784044)
- PARP1 (PMID 18804340)

Platycodin D results in increased expression of mRNA:
- DDIT3, HSPA5 (PMID 22784044)
- CD274 (PMID 31150782)
- EGR1 (PMID 18804340)
- FASLG (PMID 16631160)
- MAP1LC3B (PMID 26078792)

Platycodin D results in decreased activity of protein:
- ACAT1, NR1H4 (PMID 16626693)
- MMP9, RELA (PMID 23867902)
- AKT1 (PMID 18093727)

Platycodin D results in increased phosphorylation of protein:
- EIF2A, EIF2AK3 (PMID 22784044)
- MAPK1, MAPK3 (PMID 25592318)
- CAMK2A (PMID 23319015)

Platycodin D results in decreased expression of protein modified form:
- EIF4EBP1, RPS6KB1 (PMID 26078792)
- AKT1 (PMID 24048756)
- FOXO3 (PMID 25431082)

Platycodin D results in increased cleavage of protein:
- CASP3, CASP9, PARP1 (PMID 23236765)

Platycodin D results in decreased expression of mRNA:
- MMP9 (PMID 23867902)
- TERT (PMID 18093727)

Platycodin D results in increased localization of protein:
- NFE2L2 (PMID 24854572)
- RELA (PMID 16631160)

Platycodin D affects the expression of protein modified form:
- AKT1 (PMID 25532840)

Platycodin D binds to protein:
- KDR (PMID 25250884)

Platycodin D results in increased degradation of protein:
- NFKBIA (PMID 16631160)

Platycodin D results in decreased expression of protein mutant form:
- TP53 (PMID 27432230)

Interactions in context:
- [platycodin D co-treated with Imatinib Mesylate] results in decreased expression of ABL1 protein (PMID 29552859)
- [platycodin D co-treated with Imatinib Mesylate] results in decreased phosphorylation of and results in decreased expression of AKT1 protein (PMID 29552859)
- [platycodin D results in decreased activity of AKT1 protein] which results in decreased phosphorylation of and results in decreased localization of TERT protein (PMID 18093727)
- Everolimus promotes the reaction [platycodin D results in decreased expression of BIRC5 protein] (PMID 28711525)
- platycodin D promotes the reaction [Everolimus results in decreased expression of BIRC5 protein] (PMID 28711525)
- Acetylcysteine inhibits the reaction [platycodin D results in increased activity of CASP3 protein] (PMID 18804340)
- [MK 2206 co-treated with platycodin D] results in increased activity of CASP3 protein (PMID 27897231)
- [platycodin D co-treated with Imatinib Mesylate] results in increased cleavage of CASP3 protein (PMID 29552859)
- [MK 2206 co-treated with platycodin D] results in increased activity of CASP7 protein (PMID 27897231)
- [platycodin D co-treated with Imatinib Mesylate] results in increased cleavage of CASP9 protein (PMID 29552859)
- platycodin D inhibits the reaction [[TNF protein co-treated with IFNG protein] results in increased expression of CCL17 mRNA] (PMID 24854572)
- platycodin D inhibits the reaction [IL1B protein results in increased secretion of CCL5 protein] (PMID 27743553)
- Chlorpromazine inhibits the reaction [platycodin D results in decreased expression of and results in increased secretion of CD274 protein] (PMID 31150782)
- platycodin D results in decreased expression of and results in increased secretion of CD274 protein (PMID 31150782)
- platycodin D inhibits the reaction [IL1B protein results in increased secretion of CXCL8 protein] (PMID 27743553)
- benzyloxycarbonylleucyl-leucyl-leucine aldehyde inhibits the reaction [platycodin D results in decreased expression of EGFR protein] (PMID 28711525)
- platycodin D inhibits the reaction [Everolimus results in increased expression of EGFR protein] (PMID 28711525)
- platycodin D inhibits the reaction [MK 2206 results in increased expression of EGFR protein] (PMID 27897231)
- Acetylcysteine inhibits the reaction [platycodin D results in increased expression of EGR1 mRNA] (PMID 18804340)
- Everolimus promotes the reaction [platycodin D results in decreased phosphorylation of EIF4EBP1 protein] (PMID 28711525)
- [platycodin D co-treated with MK 2206] results in decreased phosphorylation of EIF4EBP1 protein (PMID 27897231)
- platycodin D promotes the reaction [Everolimus results in decreased phosphorylation of EIF4EBP1 protein] (PMID 28711525)
- platycodin D inhibits the reaction [MK 2206 results in increased expression of ERBB2 protein] (PMID 27897231)
- dorsomorphin inhibits the reaction [platycodin D inhibits the reaction [Glucose results in increased expression of FAS mRNA]] (PMID 23319015)
- dorsomorphin inhibits the reaction [platycodin D inhibits the reaction [Glucose results in increased expression of FAS protein]] (PMID 23319015)
- platycodin D inhibits the reaction [Glucose results in increased expression of FAS mRNA] (PMID 23319015)
- platycodin D inhibits the reaction [Glucose results in increased expression of FAS protein] (PMID 23319015)
- STO 609 inhibits the reaction [platycodin D inhibits the reaction [Glucose results in increased expression of FAS mRNA]] (PMID 23319015)
- MDM2 protein inhibits the reaction [platycodin D results in increased expression of FOXO3 protein] (PMID 25431082)
- platycodin D results in increased expression of and results in increased activity of HMOX1 protein (PMID 24854572)
- platycodin D inhibits the reaction [[TNF protein co-treated with IFNG protein] results in increased phosphorylation of and results in increased degradation of NFKBIA protein] (PMID 24854572)
- platycodin D inhibits the reaction [[TNF protein co-treated with IFNG protein] results in increased phosphorylation of RELA protein] (PMID 24854572)
- platycodin D inhibits the reaction [[TNF protein co-treated with IFNG protein] results in increased phosphorylation of STAT1 protein] (PMID 24854572)
- benzyloxycarbonylleucyl-leucyl-leucine aldehyde inhibits the reaction [platycodin D results in decreased expression of IGF1R protein] (PMID 28711525)
- platycodin D inhibits the reaction [Everolimus results in increased expression of IGF1R protein] (PMID 28711525)
- platycodin D inhibits the reaction [IL1B protein results in increased degradation of NFKBIA protein] (PMID 27743553)
- platycodin D inhibits the reaction [IL1B protein results in increased expression of NR1H3 protein] (PMID 27743553)
- platycodin D inhibits the reaction [IL1B protein results in increased phosphorylation of RELA protein] (PMID 27743553)
- platycodin D inhibits the reaction [IL1B protein results in increased secretion of MMP13 protein] (PMID 27743553)
- platycodin D inhibits the reaction [IL1B protein results in increased secretion of MMP1 protein] (PMID 27743553)
- U 0126 inhibits the reaction [platycodin D results in increased expression of MAP1LC3A protein] (PMID 25592318)
- Acetylcysteine inhibits the reaction [platycodin D affects the phosphorylation of and results in increased activity of MAP3K5 protein] (PMID 22784044)
- platycodin D affects the phosphorylation of and results in increased activity of MAP3K5 protein (PMID 22784044)
- U 0126 inhibits the reaction [platycodin D results in increased phosphorylation of MAPK1 protein] (PMID 25592318)
- U 0126 inhibits the reaction [platycodin D results in increased phosphorylation of MAPK3 protein] (PMID 25592318)
- [platycodin D co-treated with Imatinib Mesylate] results in decreased phosphorylation of and results in decreased expression of MTOR protein (PMID 29552859)
- platycodin D inhibits the reaction [Tetradecanoylphorbol Acetate results in increased expression of MUC5AC mRNA] (PMID 25590691)
- platycodin D results in decreased expression of and results in decreased activity of MYC protein (PMID 18093727)
- platycodin D results in increased activity of [NFKB1 protein binds to RELA protein] (PMID 16631160)
- Tosylphenylalanyl Chloromethyl Ketone inhibits the reaction [platycodin D results in increased activity of [NFKB1 protein binds to RELA protein]] (PMID 16631160)
- [platycodin D co-treated with Imatinib Mesylate] results in increased cleavage of and results in decreased expression of PARP1 protein (PMID 29552859)
- [platycodin D co-treated with osthol] inhibits the reaction [TGFB1 protein results in increased phosphorylation of SMAD2 protein] (PMID 23603464)
- [platycodin D co-treated with osthol] results in decreased expression of SMAD2 mRNA (PMID 23603464)
- [platycodin D co-treated with osthol] results in decreased expression of SMAD2 protein (PMID 23603464)
- [platycodin D co-treated with osthol] inhibits the reaction [TGFB1 protein results in increased phosphorylation of SMAD3 protein] (PMID 23603464)
- [platycodin D co-treated with osthol] results in decreased expression of SMAD3 mRNA (PMID 23603464)
- [platycodin D co-treated with osthol] results in decreased expression of SMAD3 protein (PMID 23603464)
- [platycodin D co-treated with osthol] results in decreased expression of SMAD4 mRNA (PMID 23603464)
- [platycodin D co-treated with osthol] results in decreased expression of SMAD4 protein (PMID 23603464)
- platycodin D results in decreased expression of and results in decreased activity of SP1 protein (PMID 18093727)
- dorsomorphin inhibits the reaction [platycodin D inhibits the reaction [Glucose results in increased expression of SREBF1 mRNA]] (PMID 23319015)
- dorsomorphin inhibits the reaction [platycodin D inhibits the reaction [Glucose results in increased expression of SREBF1 protein]] (PMID 23319015)
- Niacinamide inhibits the reaction [platycodin D inhibits the reaction [Glucose results in increased expression of SREBF1 protein]] (PMID 23319015)
- platycodin D inhibits the reaction [Glucose results in increased expression of SREBF1 mRNA] (PMID 23319015)
- platycodin D inhibits the reaction [Glucose results in increased expression of SREBF1 protein] (PMID 23319015)
- STO 609 inhibits the reaction [platycodin D inhibits the reaction [Glucose results in increased expression of SREBF1 mRNA]] (PMID 23319015)
- [platycodin D co-treated with osthol] results in decreased expression of TGFBR2 mRNA (PMID 23603464)
- [platycodin D co-treated with osthol] results in decreased expression of TGFBR2 protein (PMID 23603464)

Effects on cell and tissue processes:
- [platycodin D results in increased susceptibility to Everolimus] which results in increased cell death, in A549 Cells (PMID 28711525)
- [platycodin D results in increased susceptibility to Everolimus] which results in increased cell death, in Lung, Cell Line, Tumor (PMID 28711525)
- [MK 2206 co-treated with platycodin D] results in decreased cell population proliferation, in Cell Line, Tumor (PMID 27897231)
- platycodin D results in decreased cell population proliferation, in A549 Cells (PMID 28711525)
- platycodin D results in decreased cell population proliferation, in Lung, Cell Line, Tumor (PMID 28711525)
- [platycodin D results in increased susceptibility to Everolimus] which results in decreased cell population proliferation, in A549 Cells (PMID 28711525)
- [platycodin D results in increased susceptibility to Everolimus] which results in decreased cell population proliferation, in Lung, Cell Line, Tumor (PMID 28711525)
- platycodin D results in increased cholesterol binding (PMID 16626693)
- platycodin D inhibits the reaction [IL1B protein results in increased cytokine production involved in inflammatory response], in Chondrocytes, Cells, Cultured (PMID 27743553)
- platycodin D results in increased eiF2alpha phosphorylation in response to endoplasmic reticulum stress, in Breast, Cell Line, Tumor (PMID 22784044)
- [platycodin D results in increased expression of NR1H3 protein] inhibits the reaction [IL1B protein results in increased inflammatory response], in Chondrocytes, Cells, Cultured (PMID 27743553)
- platycodin D results in increased intrinsic apoptotic signaling pathway, in Breast, MCF-7 Cells, Mitochondria (PMID 20412017)
- platycodin D results in decreased mitotic G2 phase, in Hep G2 Cells (PMID 24048756)
- [[platycodin D results in decreased phosphatidylinositol 3-kinase signaling] which results in decreased protein kinase B signaling] which results in decreased mitotic G2 phase, in Hep G2 Cells (PMID 24048756)
- platycodin D results in increased negative regulation of blood vessel endothelial cell proliferation involved in sprouting angiogenesis, in Human Umbilical Vein Endothelial Cells (PMID 25250884)
- platycodin D results in increased negative regulation of cAMP-mediated signaling, in Melanocytes, Cells, Cultured (PMID 21995379)
- platycodin D results in increased negative regulation of cell migration involved in sprouting angiogenesis, in Human Umbilical Vein Endothelial Cells (PMID 25250884)
- [platycodin D co-treated with osthol] results in increased negative regulation of cell population proliferation, in Breast, Cell Line, Tumor (PMID 23603464)
- platycodin D results in increased negative regulation of cell population proliferation, in Cell Line, Tumor (PMID 15971131, 25532840)
- platycodin D results in increased negative regulation of cell population proliferation, in Breast, Cell Line, Tumor (PMID 27432230)
- platycodin D results in increased negative regulation of cell population proliferation, in Hep G2 Cells (PMID 24048756, 24641402)
- platycodin D results in increased negative regulation of dendrite extension, in Melanocytes, Cells, Cultured (PMID 21995379)
- Y 27632 inhibits the reaction [platycodin D results in increased negative regulation of dendrite extension], in Melanocytes, Cells, Cultured (PMID 21995379)
- platycodin D results in increased negative regulation of melanin biosynthetic process, in Melanocytes, Cells, Cultured (PMID 21995379)
- [[platycodin D results in decreased phosphatidylinositol 3-kinase signaling] which results in decreased protein kinase B signaling] which results in increased negative regulation of mitotic cell cycle, in Hep G2 Cells (PMID 24048756)
- platycodin D results in increased negative regulation of mitotic cell cycle, in Breast, Cell Line, Tumor (PMID 27432230)
- platycodin D results in increased negative regulation of mitotic cell cycle, in Prostate, Cell Line, Tumor (PMID 25431082)
- platycodin D results in increased negative regulation of mitotic cell cycle, in Hep G2 Cells (PMID 24048756)
- [platycodin D co-treated with osthol] results in increased negative regulation of SMAD protein signal transduction, in Breast, Cell Line, Tumor (PMID 23603464)
- platycodin D results in increased negative regulation of substrate adhesion-dependent cell spreading, in Hep G2 Cells (PMID 24641402)
- platycodin D results in increased negative regulation of telomerase activity, in Cell Line, Tumor (PMID 18093727)
- platycodin D results in increased negative regulation of tyrosine phosphorylation of STAT protein, in Keratinocytes, Cell Line (PMID 24854572)
- platycodin D results in increased negative regulation of vascular endothelial cell proliferation, in Human Umbilical Vein Endothelial Cells (PMID 25250884)
- platycodin D inhibits the reaction [[IL1B protein results in increased nitric oxide production involved in inflammatory response] which results in increased abundance of Nitric Oxide], in Chondrocytes, Cells, Cultured (PMID 27743553)
- platycodin D results in increased paracrine signaling, in Lung, Cell Line, Tumor (PMID 31150782)
- platycodin D results in decreased phosphatidylinositol 3-kinase signaling, in Hep G2 Cells (PMID 24048756)
- [[platycodin D results in decreased phosphatidylinositol 3-kinase signaling] which results in decreased protein kinase B signaling] which results in increased positive regulation of apoptotic process, in Hep G2 Cells (PMID 24048756)
- platycodin D results in increased positive regulation of anoikis, in Stomach, Cell Line, Tumor (PMID 22961809)
- SB 203580 inhibits the reaction [platycodin D results in increased positive regulation of anoikis], in Stomach, Cell Line, Tumor (PMID 22961809)
- 2-(4-morpholinyl)-8-phenyl-4H-1-benzopyran-4-one promotes the reaction [platycodin D results in increased positive regulation of apoptotic process], in Hep G2 Cells (PMID 24048756)
- bafilomycin A1 promotes the reaction [platycodin D results in increased positive regulation of apoptotic process], in Hep G2 Cells (PMID 25592318)
- benzoylcarbonyl-aspartyl-glutamyl-valyl-aspartyl-fluoromethyl ketone inhibits the reaction [platycodin D results in increased positive regulation of apoptotic process], in Hep G2 Cells (PMID 24048756)
- benzyloxycarbonyl-leucyl-glutamyl-histidyl-aspartic acid fluoromethyl ketone inhibits the reaction [platycodin D results in increased positive regulation of apoptotic process], in Hep G2 Cells (PMID 24048756)
- Chloroquine promotes the reaction [platycodin D results in increased positive regulation of apoptotic process], in Hep G2 Cells (PMID 25592318)
- platycodin D results in increased positive regulation of apoptotic process, in Hep G2 Cells (PMID 24048756, 24641402, 25592318)
- [platycodin D results in increased positive regulation of NF-kappaB transcription factor activity] which results in increased positive regulation of apoptotic process, in Keratinocytes, Cell Line (PMID 16631160)
- Tosylphenylalanyl Chloromethyl Ketone inhibits the reaction [platycodin D results in increased positive regulation of apoptotic process], in Keratinocytes, Cell Line (PMID 16631160)
- platycodin D results in increased positive regulation of autophagosome assembly, in Hep G2 Cells (PMID 25592318)
- platycodin D results in increased positive regulation of autophagy, in Lung, Cell Line, Tumor (PMID 26078792)
- platycodin D results in increased positive regulation of autophagy, in Hep G2 Cells (PMID 25592318)
- [platycodin D results in increased positive regulation of ERK1 and ERK2 cascade] which results in increased positive regulation of autophagy, in Hep G2 Cells (PMID 25592318)
- platycodin D inhibits the reaction [Tetradecanoylphorbol Acetate results in increased positive regulation of cell migration], in Hep G2 Cells (PMID 24641402)
- platycodin D results in increased positive regulation of cellular response to X-ray, in Hep G2 Cells (PMID 28763865)
- Acetylcysteine inhibits the reaction [platycodin D results in increased positive regulation of cysteine-type endopeptidase activity involved in apoptotic process], in Cell Line, Tumor (PMID 18804340)
- benzoylcarbonyl-aspartyl-glutamyl-valyl-aspartyl-fluoromethyl ketone inhibits the reaction [platycodin D results in increased positive regulation of cysteine-type endopeptidase activity involved in apoptotic process], in Cell Line, Tumor (PMID 18804340)
- [platycodin D co-treated with Imatinib Mesylate] results in increased positive regulation of cysteine-type endopeptidase activity involved in apoptotic process, in Cell Line, Tumor (PMID 29552859)
- platycodin D promotes the reaction [MK 2206 results in increased positive regulation of cysteine-type endopeptidase activity involved in apoptotic process], in Cell Line, Tumor (PMID 27897231)
- platycodin D results in increased positive regulation of cysteine-type endopeptidase activity involved in apoptotic process, in Cell Line, Tumor (PMID 18804340, 25532840)
- platycodin D results in increased positive regulation of cysteine-type endopeptidase activity involved in apoptotic process, in Hep G2 Cells (PMID 24048756)
- platycodin D results in increased positive regulation of cysteine-type endopeptidase activity involved in apoptotic process, in Lung, Cell Line, Tumor (PMID 23236765)
- platycodin D results in increased positive regulation of cysteine-type endopeptidase activity involved in apoptotic process, in Breast, MCF-7 Cells (PMID 20412017)
- platycodin D results in increased positive regulation of cysteine-type endopeptidase activity involved in apoptotic process, in Keratinocytes, Cell Line (PMID 16631160)
- platycodin D results in increased positive regulation of cysteine-type endopeptidase activity involved in apoptotic signaling pathway, in Stomach, Cell Line, Tumor (PMID 22961809)
- SB 203580 inhibits the reaction [platycodin D results in increased positive regulation of cysteine-type endopeptidase activity involved in apoptotic signaling pathway], in Stomach, Cell Line, Tumor (PMID 22961809)
- platycodin D results in increased positive regulation of ERK1 and ERK2 cascade, in Hep G2 Cells (PMID 25592318)
- U 0126 inhibits the reaction [platycodin D results in increased positive regulation of ERK1 and ERK2 cascade], in Hep G2 Cells (PMID 25592318)
- platycodin D results in increased positive regulation of Fas signaling pathway, in Keratinocytes, Cell Line (PMID 16631160)
- platycodin D results in increased positive regulation of p38MAPK cascade, in Stomach, Cell Line, Tumor (PMID 22961809)
- SB 203580 inhibits the reaction [platycodin D results in increased positive regulation of p38MAPK cascade], in Stomach, Cell Line, Tumor (PMID 22961809)
- Acetylcysteine inhibits the reaction [[platycodin D results in increased positive regulation of reactive oxygen species biosynthetic process] which results in increased abundance of Reactive Oxygen Species], in Cell Line, Tumor (PMID 18804340)
- Acetylcysteine inhibits the reaction [[[platycodin D results in increased positive regulation of reactive oxygen species biosynthetic process] which results in increased abundance of Reactive Oxygen Species] which affects regulation of mitochondrial membrane potential], in Cell Line, Tumor, Mitochondria (PMID 18804340)
- [platycodin D results in increased positive regulation of reactive oxygen species biosynthetic process] which results in increased abundance of Reactive Oxygen Species, in Cell Line, Tumor (PMID 18804340)
- [[platycodin D results in increased positive regulation of reactive oxygen species biosynthetic process] which results in increased abundance of Reactive Oxygen Species] which affects regulation of mitochondrial membrane potential, in Cell Line, Tumor, Mitochondria (PMID 18804340)
- Acetylcysteine inhibits the reaction [platycodin D results in increased positive regulation of response to endoplasmic reticulum stress], in Breast, Cell Line, Tumor (PMID 22784044)
- platycodin D results in increased positive regulation of Rho protein signal transduction, in Melanocytes, Cells, Cultured (PMID 21995379)
- platycodin D inhibits the reaction [[IL1B protein results in increased prostaglandin production involved in inflammatory response] which results in increased abundance of Dinoprostone], in Chondrocytes, Cells, Cultured (PMID 27743553)
- platycodin D results in decreased protein kinase B signaling, in Hep G2 Cells (PMID 24048756)
- platycodin D results in increased regulation of cell cycle, in Breast, Cell Line, Tumor (PMID 27432230)
- platycodin D results in increased regulation of cell cycle, in Cell Line, Tumor (PMID 25532840)
- platycodin D results in increased regulation of cell cycle, in Prostate, Cell Line, Tumor (PMID 25431082)
- platycodin D affects regulation of cholesterol metabolic process, in HeLa Cells (PMID 35872048)
- platycodin D affects regulation of I-kappaB kinase/NF-kappaB signaling, in Keratinocytes, Cell Line (PMID 24854572)
- platycodin D affects regulation of mitochondrial membrane potential, in Lung, Cell Line, Tumor, Mitochondria (PMID 23236765)
- [platycodin D results in increased susceptibility to Everolimus] which affects regulation of mitochondrial membrane potential, in A549 Cells (PMID 28711525)
- [platycodin D results in increased susceptibility to Everolimus] which affects regulation of mitochondrial membrane potential, in Lung, Cell Line, Tumor (PMID 28711525)
- platycodin D affects regulation of steroid biosynthetic process, in HeLa Cells (PMID 35872048)
- platycodin D results in increased transcription factor AP-1 complex, in Stomach, Cell Line, Tumor (PMID 22961809)
- SB 203580 inhibits the reaction [platycodin D results in increased transcription factor AP-1 complex], in Stomach, Cell Line, Tumor (PMID 22961809)
- platycodin D results in decreased vascular endothelial growth factor receptor-2 signaling pathway, in Human Umbilical Vein Endothelial Cells (PMID 25250884)
